RHEA:44716: 4,4'-diapolycopenoate synthase

Enzyme classification: EC 1.2.99.10, 4,4'-diapolycopenoate synthase
Equation: all-trans-4,4'-diapolycopen-4-al + A + H2O = all-trans-4,4'-diapolycopen-4-oate + AH2 + H(+)
Left side:
- all-trans-4,4'-diapolycopen-4-al [4,4'-diapolycopen-4-al]: CHEBI:138599; formula C30H38O, charge 0; SMILES CC(C)=C/C=C/C(C)=C/C=C/C(C)=C/C=C/C=C(C)/C=C/C=C(C)/C=C/C=C(\C)C=O
- A [hydrogen acceptor]: CHEBI:13193; formula R, charge 0; SMILES *
- H2O [water]: CHEBI:15377; formula H2O, charge 0; SMILES O
Right side:
- all-trans-4,4'-diapolycopen-4-oate [4,4'-diapolycopen-4-oate]: CHEBI:138600; formula C30H37O2, charge -1; SMILES CC(C)=C/C=C/C(C)=C/C=C/C(C)=C/C=C/C=C(C)/C=C/C=C(C)/C=C/C=C(\C)C(=O)[O-]
- AH2 [hydrogen donor]: CHEBI:17499; formula H2R, charge 0; SMILES [H]*[H]
- H(+) [hydron]: CHEBI:15378; formula H, charge 1; SMILES [H+]
Reaction SMILES (left to right): CC(C)=C/C=C/C(C)=C/C=C/C(C)=C/C=C/C=C(C)/C=C/C=C(C)/C=C/C=C(\C)C=O.*.[H]O[H]>>CC(C)=C/C=C/C(C)=C/C=C/C(C)=C/C=C/C=C(C)/C=C/C=C(C)/C=C/C=C(\C)C(=O)[O-].[H]*[H].[H+]
Status: approved, chemically balanced.
Cross-references: MetaCyc RXN-18993; KEGG R11913

Enzymes curated in Swiss-Prot (2 proteins, 2 organisms):
- Metabacillus indicus (Bacillus indicus): crtNc, 4,4'-diapolycopen-4-al dehydrogenase (P0DPE9; experimental; PMID:25326460)
- Methylomonas sp: ald, 4,4'-diapolycopene aldehyde oxidase (Q4VKV0; curator inference; PMID:15933032)

Literature: PMID:15933032, PMID:25326460
